# Clofibrate
KEGG drug group DG00358

Class:
Hypolipidemic agent
DG01946  Hypolipidemic agent
DG01733  PPAR alpha agonist
DG01547  Fibrate

Members:
D00279  Clofibrate (JP18/USP/INN)  <JP>
D01208  Aluminum clofibrate (JAN/INN)
D07724  Magnesium clofibrate (INN)

Comment:
ATC code: C10AB01
